XTP (cpd00530) in ModelSEED biochemistry

formula C10H11N4O15P3, charge -4, mass 521.0; SMILES O=c1[nH]c(=O)c2ncn([C@@H]3O[C@H](COP(=O)([O-])OP(=O)([O-])OP(=O)([O-])[O-])[C@@H](O)[C@H]3O)c2[nH]1; InChIKey CAEFEWVYEZABLA-UUOKFMHZSA-J

Synonyms: XTP tetraanion; Xanthosine 5'-triphosphate; xanthosine 5' triphosphate; xanthosine 5' triphosphate (4-)

KEGG C00700; MetaCyc XTP; ChEBI 61314; BiGG xtp

Formed in:
- H2O + XppppX => 2 H+ + XMP + XTP (rxn02020, EC 3.6.1.17)
Consumed in:
- H2O + XTP => PPi + H+ + XMP (rxn01962, EC 3.6.1.-, 3.6.1.19)
- NH3 + XTP => H2O + GTP + H+ (rxn08679)
- H2O + XTP => Phosphate + H+ + XDP (rxn09012, EC 3.6.1.-, 3.6.1.15)